iDPM21RW: Model of Dolosigranulum pigrum 83VPs KB5 (BioModels MODEL2012220003): Starch and sucrose metabolism - Dolosigranulum pigrum
Organism: Dolosigranulum pigrum
11 reactions and 11 genes.

1. Beta glucosidase  cellobiose (BG_CELLB), EC 3.2.1.21, 3.2.1.74
   H2O + Cellobiose → 2 D-Glucose  (extracellular space)
   Genes: WP_143333121.1

2. Beta-fructofuranosidase (FFSD), EC 3.2.1.26
   H2O + Sucrose 6-phosphate → D-Fructose + D-Glucose 6-phosphate  (cytosol)
   Genes: WP_143333891.1

3. Glucose-6-phosphate phosphatase (G6PP), EC 3.1.3.58, 3.1.3.9
   D-Glucose 6-phosphate + H2O → D-Glucose + Phosphate  (cytosol)
   Genes: WP_143333133.1

4. Hexokinase (D-glucose:ATP) (HEX1), EC 2.7.1.1, 2.7.1.2
   ATP + D-Glucose → ADP + D-Glucose 6-phosphate + H+  (cytosol)
   Genes: WP_111949162.1 or WP_112767945.1 or WP_143333737.1

5. Phosphoglucomutase (PGMT), EC 5.4.2.5, 5.4.2.8, 5.4.2.2
   D-Glucose 1-phosphate ⇌ D-Glucose 6-phosphate  (cytosol)
   Genes: WP_004636952.1

6. Glucose-1-phosphate adenylyltransferase (GLGC), EC 2.7.7.27
   ATP + D-Glucose 1-phosphate + H+ → ADPglucose + Diphosphate  (cytosol)
   Genes: WP_077862440.1 or WP_143333459.1

7. Maltose 6  phosphate glucosidase (MAL6PG), EC 3.2.1.122
   H2O + Maltose 6'-phosphate → D-Glucose 6-phosphate + D-Glucose  (cytosol)

8. Alpha glucosidase (MALT), EC 3.2.1.20
   H2O + Maltose → 2 D-Glucose  (cytosol)
   Genes: WP_143332974.1 or WP_143333789.1

9. Sucrose hydrolyzing enzyme (SUCR), EC 3.2.1.26, 3.2.1.48, 3.2.1.10, 3.2.1.20
   H2O + Sucrose → D-Fructose + D-Glucose  (cytosol)
   Genes: WP_143333789.1 or WP_143333891.1

10. Trehalose-6-phosphate hydrolase (TRE6PH), EC 3.2.1.122, 3.2.1.93
   H2O + Alpha,alpha'-Trehalose 6-phosphate → D-Glucose 6-phosphate + D-Glucose  (cytosol)
   Genes: WP_143333789.1

11. Alpha,alpha-trehalase (TREH), EC 3.2.1.28
   H2O + Trehalose → 2 D-Glucose  (cytosol)

Genes: WP_143333121.1, WP_143333891.1, WP_143333133.1, WP_077862440.1, WP_143333459.1, WP_111949162.1, WP_112767945.1, WP_143333737.1, WP_143332974.1, WP_143333789.1, WP_004636952.1